Organism: Homo sapiens

Subunits
Tyrosine-protein kinase ITK/TSK (ITK, UniProt Q08881), EC 2.7.10.2. Plays a role in T-cell proliferation and differentiation
Lymphocyte cytosolic protein 2 (LCP2, UniProt Q13094)
1-phosphatidylinositol 4,5-bisphosphate phosphodiesterase gamma-1 (PLCG1, UniProt P19174), EC 3.1.4.11. Mediates the production of the second messenger molecules diacylglycerol (DAG) and inositol 1,4,5-trisphosphate (IP3). Plays an important role in the regulation of intracellular signaling cascades. Becomes activated in response to ligand-mediated activation of receptor-type tyrosine kinases, such as PDGFRA, PDGFRB, FGFR1, FGFR2, FGFR3 and FGFR4. Plays a role in actin reorganization and cell migration.

Enzyme or complex: SLP-76-PLC-gamma-1-ITK complex, alpha-TCR stimulated